C8x-C8y:*-O1a:C8x+C8y-C8x+C8y; C8y-C8y:N2b+*-*+O1a:C8x+C8x-C8x+C8y
KEGG reaction class RC01801 (atom-type changes at the reaction centre, the different atoms and the matched atoms)

Substrate-product pairs:
- Catechol / Nitrobenzene
- 2,4-Dinitrotoluene / 4-Methyl-5-nitrocatechol

Reactions:
- Nitrobenzene + Oxygen + NADH + H+ <=> Catechol + Nitrite + NAD+ (R07706)
- 2,4-Dinitrotoluene + NADH + Oxygen + H+ <=> 4-Methyl-5-nitrocatechol + NAD+ + Nitrite (R09233)

Pathways:
- Aminobenzoate degradation (rn00627)
- Nitrotoluene degradation (rn00633)
- Microbial metabolism in diverse environments (rn01120)
- Degradation of aromatic compounds (rn01220)

Orthologs:
- naphthalene 1,2-dioxygenase ferredoxin component (K14578)
- naphthalene 1,2-dioxygenase subunit alpha [EC:1.14.12.12 1.14.12.23 1.14.12.24] (K14579)
- naphthalene 1,2-dioxygenase subunit beta [EC:1.14.12.12 1.14.12.23 1.14.12.24] (K14580)
- naphthalene 1,2-dioxygenase ferredoxin reductase component [EC:1.18.1.7] (K14581)
